Compound: Cinncassiol E
KEGG compound C17659

Properties:
Formula: C20H30O8
Exact mass: 398.1941
Mol weight: 398.45

Cross-references:
PubChem: 96024002
ChEBI: 182404 81254
NIKKAJI: J221.797J
